Target: LCP1
Organism: Homo sapiens
Identifier: P13796
Protein name: Plastin-2

Regulation collected from pathway and interaction resources:
PRKCA (Protein kinase C alpha type) acts on LCP1 [PhosphoSite; PMID 10446213, 16625055, 16636079, 17294403, 19799649, 20169155, 26631483, 33449151]
PRKACA (cAMP-dependent protein kinase catalytic subunit alpha) activates LCP1 [HPRD, HPRD-phos, PhosphoPoint, PhosphoSite, SIGNOR, iPTMnet, phosphoELM; PMID 10446213, 19651622, 20058876, 20166139, 20230923, 16636079]
RPS6KA3 (Ribosomal protein S6 kinase alpha-3) acts on LCP1 [PhosphoSite, RLIMS-P, iPTMnet; PMID 26631483]
SGK2 (Serine/threonine-protein kinase Sgk2) acts on LCP1 [PhosphoSite, REACH; PMID 33618712]
SGK3 (Serine/threonine-protein kinase Sgk3) acts on LCP1 [PhosphoSite, REACH; PMID 33618712]
Signalling regulators without a cited paper, each activates (majority of sources) or inhibits LCP1: FZD1 [Cui2007, Wang]
Signalling regulators without a cited paper, each activates LCP1: PLG [Cui2007, Wang]
Signalling regulators without a cited paper, each acts on LCP1: PRKCD [HPRD, PhosphoSite, iPTMnet, phosphoELM]; PRKX, PRKY [HPRD, PhosphoSite, phosphoELM]; RPS6KA1 [PhosphoSite, iPTMnet]
Signalling regulators without a cited paper, each inhibits LCP1: SERPINF2 [Cui2007, Wang]
AR (Androgen receptor) induces transcription of LCP1 [ExTRI, HOCOMOCO, RegNetwork, TRED, DoRothEA confidence C; PMID 10668786, 16281503]
ETS1 (Protein C-ets-1) induces transcription of LCP1 [DoRothEA-A, PAZAR, RegNetwork, TRED, DoRothEA confidence A; PMID 12082130]
FOXP3 (Forkhead box protein P3) regulates transcription of LCP1 [HTRIdb; PMID 20554955]
Phosphorylation at Ser5 by PRKACA [HPRD, KEA, PhosphoSite, SIGNOR, phosphoELM; PMID 10446213, 19651622, 20058876, 20166139, 20230923, 16636079]; SGK2 [PhosphoSite, REACH; PMID 33618712]; SGK3 [PhosphoSite, REACH; PMID 33618712]; RPS6KA3 [PhosphoSite, RLIMS-P; PMID 26631483]; PRKCD [HPRD, PhosphoSite, phosphoELM]; RPS6KA1 [PhosphoSite]; PRKCA [PhosphoSite]; PRKX [HPRD, PhosphoSite, phosphoELM]; PRKY [HPRD, PhosphoSite, phosphoELM]
Phosphorylation at Ser7 by PRKACA [PhosphoSite, phosphoELM]; PRKX [PhosphoSite, phosphoELM]; PRKY [PhosphoSite, phosphoELM]
Binding partners, no direction known: ATXN2 [HPRD, SPIKE; PMID 16115810, 17145710]; GCA [HPRD, SPIKE; PMID 10903868, 11279160, 16713569]

Intercellular roles and location: ecm, extracellular, intracellular
NetPath pathways: Thymic stromal lymphopoietin (TSLP)